# Chloride ion
Organism: Mus musculus

Receptors in cell-cell communication lists:
1. Slc17a1 (Sodium-dependent phosphate transport protein 1): listed by MEBOCOST; metabolite transporter